MNXR173702: R09449

Reaction: Long-chain acyl-CoA + NADP(+) = trans-2-Enoyl-CoA + NADPH
Not balanced or not checked.
EC numbers: 1.3.1.-

The same reaction in each source database:
- ModelSEED rxn16287 (R09449; very-long-chain acyl-CoA:NADP+ oxidoreductase): NADPH + 2 H+ + trans-2-Enoyl-CoA = NADP + Long-chain acyl-CoA
